# protoasukamycin 4-monooxygenase
EC 1.14.13.215
Class: Oxidoreductases > Acting on paired donors, with incorporation or reduction of molecular oxygen > With NADH or NADPH as one donor, and incorporation of one atom of oxygen into the other donor
Systematic name: protoasukamycin,NADH:oxygen oxidoreductase (4-hydroxylating)

Reaction
* protoasukamycin + NADH + H+ + O2 = 4-hydroxyprotoasukamycin + NAD+ + H2O

Reactions in KEGG
* Protoasukamycin + NADH + H+ + Oxygen <=> 4-Hydroxyprotoasukamycin + NAD+ + H2O (R11155)

Substrates
* protoasukamycin; NADH; H+; O2

Products
* 4-hydroxyprotoasukamycin; NAD+; H2O

Comment
* The enzyme, characterized from the bacterium Streptomyces nodosus subsp. asukaensis, is involved in the biosynthesis of the antibiotic asukamycin. Requires a flavin cofactor, with no preference among FMN, FAD or riboflavin. When flavin concentration is low, activity is enhanced by the presence of the NADH-dependent flavin-reductase AsuE2.

Orthologs
* protoasukamycin 4-monooxygenase (asuE1, K27593)

History
* EC 1.14.13.215 created 2016

References
* Rui Z et al. Tandem enzymatic oxygenations in biosynthesis of epoxyquinone pharmacophore of manumycin-type metabolites. Chem Biol 20:879-87 (2013) PMID:23890006
